# COL17A1 (collagen type XVII alpha 1 chain)

Organism: Homo sapiens
Source: PhosphoSitePlus regulatory sites

Modified sites with a known effect (2):
- S542 phosphorylation: LDKIGLHsDSQEELW | process: cell adhesion, altered | note: regulates COL17A1 shedding of ectodomain | PMID 17545155
- S544 phosphorylation: KIGLHSDsQEELWMF | process: cell adhesion, altered | note: regulates COL17A1 shedding of ectodomain | PMID 17545155

Protein type: Extracellular matrix; Membrane protein, integral; Motility/polarity/chemotaxis
UniProt: Q9UMD9
